Pathway: AMP biosynthesis via salvage pathway
Organism: Lactobacillus gasseri (strain ATCC 33323 / DSM 20243 / BCRC 14619 / CIP 102991 / JCM 1131 / KCTC 3163 / NCIMB 11718 / NCTC 13722 / AM63)

Class: Purine metabolism

Sub-pathway: AMP from ADP
Step 1 of 1: Adenylate kinase, gene adk (LGAS_0311), UniProt Q046A5, EC 2.7.4.3
  AMP + ATP = 2 ADP [RHEA:12973]
  Location: Cytoplasm
  Function: Catalyzes the reversible transfer of the terminal phosphate group between ATP and AMP. Plays an important role in cellular energy homeostasis and in adenine nucleotide metabolism.
  Evidence for the pathway: by sequence model

Sub-pathway: AMP from adenine
Step 1 of 1: Adenine phosphoribosyltransferase, gene apt (LGAS_0827), UniProt Q044A4, EC 2.4.2.7
  AMP + diphosphate = 5-phospho-alpha-D-ribose 1-diphosphate + adenine [RHEA:16609]
  Location: Cytoplasm
  Evidence for the pathway: by sequence model
